Mechanisms underlying the antihypertensive effects of RES involve its interaction with nuclear factor erythroid-2 related factor 2 (NRF2), AMP-activated protein kinase (AMPK), and silent information regulator 1 (SIRT1)
Pharmacological Foundation and Novel Insights of Resveratrol in Cardiovascular System: A Review. Ruchi Tiwari, et al. Curr Cardiol Rev. 2025 May 14;22(1). PMC12951065, F7

Potential mechanisms underlying the antihypertensive effects of RES involve its interaction with nuclear factor erythroid-2 related factor 2 (NRF2), AMP-activated protein kinase (AMPK), and silent information regulator 1 (SIRT1). These pathways contribute to vasorelaxation through both endothelium-dependent and endothelium-independent mechanisms, with notable crosstalk among them

Text mining of the figure suggests these Homo sapiens genes: PRKAA1, PRKAA2, PRKAB1, PRKAB2, PRKAG1, PRKAG2, PRKAG3, SIRT1, GABPA, NFE2L2, NOS3, ENO4
